Possible Homo sapiens genes, matched automatically to the figure's text: MTOR, MLST8, RICTOR
Possible Mus musculus genes, matched automatically to the figure's text: ras, Mtor, Mlst8, Rictor

Caption: Ras signaling pathways. Under physiological conditions, Ras forms nanoclusters and activates the Raf/MEK/ERK (MAPK) pathway, leading to cell proliferation. In the PI3K/Akt pathway, both Ras and RTK activate PI3K, recruiting it to the plasma membrane, leading to cell growth. Under oncogenic conditions, a constitutively active Ras (KRas, HRas or NRas) cluster boosts Raf/MEK/ERK signaling. In adenocarcinoma of KRAS-driven cancer, CaM specifically recruits oncogenic KRas4B (and possibly KRas4A, but not HRas or NRas) from the membrane to PI3Kα and substitutes for the missing RTK signal, consequently fully activating the PI3Kα/Akt/mTOR pathway.
Paper: Oncogenic Ras Isoforms Signaling Specificity at the Membrane. Ruth Nussinov, et al. Cancer Res. ;78(3):593-602. PMC5811325, F2
Pathway figure: Ras signaling pathways
